# glpD

Organism: Bacillus subtilis 168
Source: DBTBS 4.1

Genes
Genes Synonyms Direction Genome position Function COG ID
glpD
+ 1004975..1006642 COG0578C

Operon evidence: Northern blotting (1.8 kb transcript); S1 nuclease mapping of the 3' end
Reference: Holmberg C, et al. (1990), Beijer L, et al. (1993), Holmberg C & Rutberg L (1991), Holmberg C & Rutberg L (1992)
Comments: The Northern blotting experiment showed a 4.4 kb glpFKD transcript due to readthrough of the glpFK terminator. However, the promoter in front of glpD is the major promoter for glpD transcription. The S1 nuclease mapping results show that transcription ends in the section CCGTTATTTC. Transcriptional terminatation at the stem-loop downstream of the glpD promoter is alleviated by GlpP binding to the ribosomal antiterminator (RAT) sequence in the presence of glycerol-3-phosphate.

Promoters

Binding factor Regulation Location Absolute position Binding seq.(cis-element) Experimental evidence
GlpP Positive +15:+36 1004874..1004895 GGTCCTGAGATGAGGAGAGACC Lindgren V & Rutberg L (1974): DB, enzyme activity
Lindgren V & Rutberg L (1976): DB, glycerol-3-phosphate uptake
Holmberg C & Rutberg B (1991): RG DP DB
Holmberg C & Rutberg B (1992): NB RO 3'-PE
Glatz E, et al. (1996): DB, promoter mutations, phenotype, enzyme activity
Glatz E, et al. (1998): GS
SigA Promoter -46:+18 1004814..1004877 GCAGCTATGGCTTTTAAATAAAGTAATACTATGGTATAATGGTTACAAGTTAATAAGAACGGTC Holmberg C & Rutberg B (1991): PE

Terminator

Terminator sequence Absolute position Position from stop codon Free energy [kcal/mol] Downstream of
GAGGAGAGACCACAGCACCAAAGTGTAAGCATGCACTTTGGCTGTTGTGGTCTCTTTTTCTATTTACCG
     >>>>>>>>>>>>>>>>>>>>>>    <<<<<<<<<<<<<<<<<<<<<<<
1004890..1004938
-1752..-1704
-37.5
glpD
CATAACGGGCTGTCTGCAGCCCGTTATTTCTTTTTACG
     >>>>>>>    <<<<<<<
1006650..1006667
8..25
-13.5
glpD
